Ortholog: enhancer of rudimentary
KEGG ortholog K28423
Symbol: ERH

Genes in model organisms:
  Homo sapiens (human): ERH
  Drosophila melanogaster (fruit fly): e(r)
  Arabidopsis thaliana (thale cress): ER
  Oryza sativa japonica (Japanese rice): 4336299, 9270484
